A KEGG ortholog group

[Reactions catalysed]
Pectate <=> 4-(4-Deoxy-alpha-D-gluc-4-enuronosyl)-D-galacturonate + Pectate (R02361)
Pectic acid(n+2) <=> G10113 + Pectic acid(n) (R06240)

[Pathways]
Pentose and glucuronate interconversions (map00040)
Metabolic pathways (map01100)
Microbial metabolism in diverse environments (map01120)

[Functional classification]
Enzymes > 4. Lyases > 4.2  Carbon-oxygen lyases > 4.2.2  Acting on polysaccharides > 4.2.2.9  this ortholog

This ortholog is pectate disaccharide-lyase.
KEGG ortholog K01731
Symbol: pelW
EC: 4.2.2.9

[Cross-references]
GO: 0047489

[References]
Shevchik VE et al. The exopolygalacturonate lyase PelW and the oligogalacturonate lyase Ogl, two cytoplasmic enzymes of pectin catabolism in Erwinia chrysanthemi 3937. J Bacteriol 181:3912-9 (1999) doi:10.1128/JB.181.13.3912-3919.1999
